RHEA:15153: 4-hydroxybenzoate 4-O-beta-D-glucosyltransferase

Enzyme classification: EC 2.4.1.194, 4-hydroxybenzoate 4-O-beta-D-glucosyltransferase
Equation: 4-hydroxybenzoate + UDP-alpha-D-glucose = 4-(beta-D-glucosyloxy)benzoate + UDP + H(+)
Left side:
- 4-hydroxybenzoate: CHEBI:17879; formula C7H5O3, charge -1; SMILES O=C([O-])c1ccc(O)cc1
- UDP-alpha-D-glucose [UDP-α-D-glucose(2−)]: CHEBI:58885; formula C15H22N2O17P2, charge -2; SMILES O=c1ccn([C@@H]2O[C@H](COP(=O)([O-])OP(=O)([O-])O[C@H]3O[C@H](CO)[C@@H](O)[C@H](O)[C@H]3O)[C@@H](O)[C@H]2O)c(=O)[nH]1
Right side:
- 4-(beta-D-glucosyloxy)benzoate [4-(β-D-glucosyloxy)benzoate]: CHEBI:11935; formula C13H15O8, charge -1; SMILES O=C([O-])c1ccc(O[C@@H]2O[C@H](CO)[C@@H](O)[C@H](O)[C@H]2O)cc1
- UDP [UDP(3−)]: CHEBI:58223; formula C9H11N2O12P2, charge -3; SMILES O=c1ccn([C@@H]2O[C@H](COP(=O)([O-])OP(=O)([O-])[O-])[C@@H](O)[C@H]2O)c(=O)[nH]1
- H(+) [hydron]: CHEBI:15378; formula H, charge 1; SMILES [H+]
Reaction SMILES (left to right): O=C([O-])C1=CC=C(O)C=C1.O=C1C=CN([C@@H]2O[C@H](COP(=O)([O-])OP(=O)([O-])O[C@H]3O[C@H](CO)[C@@H](O)[C@H](O)[C@H]3O)[C@@H](O)[C@H]2O)C(=O)N1>>O=C([O-])C1=CC=C(O[C@@H]2O[C@H](CO)[C@@H](O)[C@H](O)[C@H]2O)C=C1.O=C1C=CN([C@@H]2O[C@H](COP(=O)([O-])OP(=O)([O-])[O-])[C@@H](O)[C@H]2O)C(=O)N1.[H+]
Status: approved, chemically balanced.
Gene Ontology function: GO:0047250 4-hydroxybenzoate 4-O-beta-D-glucosyltransferase activity
Cross-references: MetaCyc 2.4.1.194-RXN; KEGG R01304
Comment: Published in: Katsumata, T., Shige, H. and Ejiri, S.-I. Biochemical-studies on pollen. 34. UDP glucose-4-(beta-D-glucopyranosyloxy) benzoic-acid glucosyltransferase from the pollen of Pinus densiflora. Phytochemistry 28 (1989) 359–362. DOI:10.1016/0031-9422(89)80013-5

Enzymes curated in Swiss-Prot (2 proteins, 1 organisms):
- Punica granatum (Pomegranate): UGT84A24, Gallate 1-beta-glucosyltransferase 84A24 (A0A193AU77; experimental; PMID:27227328); UGT84A23, Gallate 1-beta-glucosyltransferase 84A23 (A0A193AUF6; experimental; PMID:27227328)

Literature: PMID:11641410, PMID:27227328
